Organism: Homo sapiens
Location: Secreted
General function: Involved in growth factor activity
Specific function: Stabilizer of the mucous gel overlying the gastrointestinal mucosa that provides a physical barrier against various noxious agents. May inhibit the growth of calcium oxalate crystals in urine
Domains: Trefoil (PF00088)

Associated metabolites
Calcium

References
PMID 15489334, PMID 15340161, PMID 10830953, PMID 10950923, PMID 6324130, PMID 3838275, PMID 3822834, PMID 2311759, PMID 2185238, PMID 3146413, PMID 15924415, PMID 16308573, PMID 3261981, PMID 3041593, PMID 16718800, PMID 17143957, PMID 17242463, PMID 8521850, PMID 9096235, PMID 10982763, PMID 16697734

Protein: Trefoil factor 1 (gene TFF1, UniProt P04155, HMDBP08052, locus 21q22.3); also called Breast cancer estrogen-inducible protein, PNR-2, Polypeptide P1.A, Protein pS2, hP1.A